Crosstalk among Wnt, insulin, and FOXO signaling cascades
The involvement of the wnt signaling pathway and TCF7L2 in diabetes mellitus: The current understanding, dispute, and perspective. Wilfred Ip, et al. Cell Biosci. 2012;2:28-28. PMC3468386, F4

Crosstalk among Wnt, insulin, and FOXO signaling cascades. TCF and FOXO compete with each other for a limited pool of free β-cat. Aging and oxidative stress shift the balance in favor of FOXO signaling via JNK to activate downstream FOXO target genes. Contrastingly, insulin and growth factors shift the balance in favor of Wnt/TCF signaling by facilitating the nuclear exclusion of FOXO via PKB/SGK as well as by activating β-cat, thus resulting in the activation of downstream Wnt target genes. PKB, protein kinase B. ROS, reactive oxygen species. JNK, c-Jun N-terminal kinase. FOXO, forkhead box O. SGK, serum and glucocorticoid kinase.

Possible Homo sapiens genes, matched automatically to the figure's text: PIK3R3, AKT1, SGK1, WNT2, PIK3CD, PIK3CG, PIK3R4, WNT11, FZD3, FZD6, WNT8B, WNT4, FZD5, PIK3CB, FZD1, FZD7, WNT3, WNT16, PIK3R5, WNT6, PIK3CA, FOXO3, FZD10, WNT8A, FZD2, MAPK8, PIK3R6, WNT5A, WNT2B, WNT7A, WNT10B, WNT7B, WNT5B, DVL3, WNT10A, MAPK9, FOXO1, FZD4, DVL2, WNT3A, MAPK10, WNT9B, WNT9A, FOXO4, FOXO6, DVL1, FZD8, FZD9, WNT1
